Spermidine biosynthesis in Klebsiella pneumoniae subsp. pneumoniae (strain ATCC 700721 / MGH 78578)

Class: Amine and polyamine biosynthesis

Sub-pathway: spermidine from putrescine
Step 1 of 1: Polyamine aminopropyltransferase, gene speE (KPN78578_01260), UniProt A6T4R6, EC 2.5.1.16
  S-adenosyl 3-(methylsulfanyl)propylamine + putrescine = S-methyl-5'-thioadenosine + spermidine + H(+) [RHEA:12721]
  Location: Cytoplasm
  Function: Catalyzes the irreversible transfer of a propylamine group from the amino donor S-adenosylmethioninamine (decarboxy-AdoMet) to putrescine (1,4-diaminobutane) to yield spermidine.
  Evidence for the pathway: by sequence model
